Module M16.2: L-phenylalanine catabolic process
Streptomyces coelicolor A3(2), Abasy Atlas

Enriched processes: L-phenylalanine catabolic process (GO:0006559, q = 2.4e-04); tyrosine catabolic process (GO:0006572, q = 2.4e-04)
Method: natural decomposition of the regulatory network into locally independent modules

Genes:
- SCO2928: transcription regulator AsnC
- SCO2935: transcriptional regulator
- hmgA
- hpd: 4-hydroxyphenylpyruvate dioxygenase
